# GDP-4-dehydro-6-deoxy-D-mannose reductase
KEGG ortholog K15856
Symbol: rmd
EC: 1.1.1.281

## Reactions catalysed
- GDP-6-deoxy-D-mannose + NAD+ <=> GDP-4-dehydro-6-deoxy-D-mannose + NADH + H+ (R03397)
- GDP-6-deoxy-D-mannose + NADP+ <=> GDP-4-dehydro-6-deoxy-D-mannose + NADPH + H+ (R03399)

## Pathways
- Fructose and mannose metabolism (map00051)
- O-Antigen nucleotide sugar biosynthesis (map00541)
- Metabolic pathways (map01100)
- Biosynthesis of nucleotide sugars (map01250)

## Modules
- GDP-D-Rha biosynthesis, GDP-Man => GDP-D-Rha (M01018)

## Functional classification
- Enzymes > 1. Oxidoreductases > 1.1  Acting on the CH-OH group of donors > 1.1.1  With NAD+ or NADP+ as acceptor > 1.1.1.281  GDP-4-dehydro-6-deoxy-D-mannose reductase

## Genes in model organisms
- Mycobacterium tuberculosis H37Rv: gca
- Pseudomonas aeruginosa PAO1: rmd

## Cross-references
- COG: COG0451
- GO: 0033705

## References
- Kneidinger B et al. Identification of two GDP-6-deoxy-D-lyxo-4-hexulose reductases synthesizing GDP-D-rhamnose in Aneurinibacillus thermoaerophilus L420-91T. J Biol Chem 276:5577-83 (2001) doi:10.1074/jbc.M010027200
- Maki M et al. Functional expression of Pseudomonas aeruginosa GDP-4-keto-6-deoxy-D-mannose reductase which synthesizes GDP-rhamnose. Eur J Biochem 269:593-601 (2002) doi:10.1046/j.0014-2956.2001.02688.x
